# C1a-C1a:C1z+*-*+C1z:*-*; C1a-C1a:C1z+*-*+C2c:*-*; C1a-C1a:C1z+*-*+C2c:*-*; C1a-C1a:C1z+*-*+C2c:*-*; C1x-C1b:C1z+*-*+C2b:C1x-C1b; C1x-C2b:C1z+*-*+C1b:C1z-C2c; C1y-C1z:C1z+*+*-*+C1a+O2x:C1a+C5x-C1a+C1y; C1y-C2c:C1z+*-*+C1a:C1x+C1z-C1b+C2b; C1y-C2c:C1z+*-*+C1a:C1x+C1z-C1b+C2b; C1z-C2b:C1a+C1x-*+*:C1x+C1z-C1b+C2c; C1z-C2b:C1a+C1y-*+*:C1x+C1y-C1b+C2c; C1z-C2b:C1a+C1y-*+*:C1x+C1y-C1b+C2c; C1z-C2c:C1a+C1y+*-*+*+C1a:C1x+C1z-C1b+C2b; C1z-C2c:C1x-*:C1a+C1b+C1x-C1a+C1b+C2b; C5x-C1y:*-*:C1x+C1y+O5x-C1b+C1z+O2x; O5x-O2x:*-C1z:C5x-C1y
KEGG reaction class RC02708 (atom-type changes at the reaction centre, the different atoms and the matched atoms)

[Substrate-product pairs]
* (S)-2,3-Epoxysqualene / Shionone

[Reactions]
* (S)-2,3-Epoxysqualene <=> Shionone (R09906)
